MetaCyc pathway: arabidopyrone biosynthesis

11 reactions in ModelSEED biochemistry, ordered through shared intermediates.

1. rxn47775 | unnamed reaction | O2 + p-Coumaraldehyde + Reduced flavin <=> H2O + H+ + Caffeyl aldehyde + Flavin
2. rxn45875 | unnamed reaction | O2 + Caffeyl aldehyde => H+ + (2E,4Z,6E)-5-formyl-2-hydroxy-8-oxoocta-2,4,6-trienoate
3. rxn47666 | unnamed reaction | (2E,4Z,6E)-5-formyl-2-hydroxy-8-oxoocta-2,4,6-trienoate => 2-hydroxy-3-[(1E)-3-oxoprop-1-en-1-yl]-2H-pyran-6-carboxylate
4. rxn45986 | unnamed reaction | O2 + 2-hydroxy-3-[(1E)-3-oxoprop-1-en-1-yl]-2H-pyran-6-carboxylate => H2O2 + iso-arabidopaldehyde
5. rxn42442 | unnamed reaction | H2O + NAD-P-OR-NOP + iso-arabidopaldehyde <=> 2 H+ + NADH-P-OR-NOP + iso-arabidopate
6. rxn43259 | unnamed reaction | H+ + NADH-P-OR-NOP + arabidopaldehyde <=> NAD-P-OR-NOP + arabidopyl alcohol
7. rxn44134 | unnamed reaction | H+ + NADH-P-OR-NOP + iso-arabidopaldehyde <=> NAD-P-OR-NOP + iso-arabidopyl alcohol
8. rxn44432 | unnamed reaction | (2E,4Z,5E)-2-hydroxy-7-oxo-(2-oxoethylidene)hepta-2,5-dienoate => 2-hydroxy-4-[(1E)-3-oxoprop-1-en-1-yl]-2H-pyran-6-carboxylate
9. rxn45104 | unnamed reaction | O2 + 2-hydroxy-4-[(1E)-3-oxoprop-1-en-1-yl]-2H-pyran-6-carboxylate => H2O2 + arabidopaldehyde
10. rxn47668 | unnamed reaction | H2O + NAD-P-OR-NOP + arabidopaldehyde <=> 2 H+ + NADH-P-OR-NOP + arabidopate
11. rxn46312 | unnamed reaction | O2 + Caffeyl aldehyde => H+ + (2E,4Z,5E)-2-hydroxy-7-oxo-(2-oxoethylidene)hepta-2,5-dienoate

Classes: Phenylpropanoid Derivative Biosynthesis; Secondary Metabolite Biosynthesis